Ligand: LRRTM1
Organism: Homo sapiens
Protein name: Leucine-rich repeat transmembrane neuronal protein 1

Receptors in cell-cell communication lists:
1. NRXN1 (Neurexin-1): listed by CellPhoneDB v5, ConnectomeDB2025; Signaling by Leucine-Rich Repeat Transmembrane Neuronal Protein; ligand-receptor; PMID 29100073, 20519524, 30262834
2. NRXN2 (Neurexin-2): listed by CellPhoneDB v5, ConnectomeDB2025; Signaling by Leucine-Rich Repeat Transmembrane Neuronal Protein; ligand-receptor; inferred from the human pair; PMID 29100073, 20519524
3. NRXN3 (Neurexin-3): listed by CellPhoneDB v5, ConnectomeDB2025; Signaling by Leucine-Rich Repeat Transmembrane Neuronal Protein; ligand-receptor; inferred from the human pair; PMID 29100073, 20519524